Caption: Plain arrows represent flux through the indicated enzymatic process. Dotted arrows represent flux through the indicated multistep metabolic pathway. Circles represent the carbon backbone of the molecule. Filled black circles indicate the location of the 13C label upstream of PC and PDH. Filled green and purple circles indicate the location of the 13C label after metabolism through PC or PDH, respectively, and the first turn of the TCA cycle. Half-filled green and purple circles indicate the locations of the 13C label after metabolism through the second and subsequent turns of the TCA cycle on a population level (i.e.: may or may not be on the same molecule). The boxes represent the glutamate/glutamine molecules detected in the MR spectra. Adapted from Brekke et al. . PC = pyruvate carboxylase, PDH = pyruvate dehydrogenase, TCA = tricarboxylic acid, α-KG = α-ketoglutarate.
Paper: Glioma Cells with the IDH1 Mutation Modulate Metabolic Fractional Flux through Pyruvate Carboxylase. Jose L. Izquierdo-Garcia, et al. PLoS One. 2014;9(9):e108289. PMC4171511, F1
Pathway figure: Glioma Cells with the IDH1 Mutation Modulate Metabolic Fractional Flux through Pyruvate Carboxylase
